# PYHIN1 (pyrin and HIN domain family member 1)

Organism: Homo sapiens
Source: PhosphoSitePlus regulatory sites

Modified sites with a known effect (2):
- K110 acetylation: PSKKTKQkEVYPATP | function: intracellular localization | note: induces partial cytoplasmic localization | PMID 34156286
- K138 acetylation: EETLGPQkRKKPSEE | function: intracellular localization | note: induces partial cytoplasmic localization | PMID 34156286

Protein type: Tumor suppressor
UniProt: Q6K0P9
